# TBX22
Type: protein
Organism: Homo sapiens
Identifier: Q9Y458
Protein name: T-box transcription factor TBX22

Targets:
TBX22 represses the expression of DLX5 by transcriptional regulation. PMID 20033915
TBX22 represses the expression of MSX2 by transcriptional regulation. PMID 20033915